Reaction: 2 glyoxylate (CHEBI:36655) + hydron (CHEBI:15378) => carbon dioxide (CHEBI:16526) + 2-hydroxy-3-oxopropanoate (CHEBI:57978)

Catalytic residues:
- Leu421 (Leu421 in PDB 2pan chain A, CATH 3.40.50.970): polar/non-polar interaction
- Ile479 (Ile479 in PDB 2pan chain A, CATH 3.40.50.970): polar/non-polar interaction
- Leu476 (Leu476 in PDB 2pan chain A, CATH 3.40.50.970): polar/non-polar interaction
- Val25 (Val25 in PDB 2pan chain A, CATH 3.40.50.970): polar/non-polar interaction
- Val51 (Val51 in PDB 2pan chain A, CATH 3.40.50.970): electrostatic stabiliser, polar/non-polar interaction

Mechanism proposal 1 (rating 3 of 3): This enzyme utilises a thiamine diphosphate cofactor to catalyse the condensation reaction between two molecules of glyoxylate. The mechanism, however, does not begin with a proton transfer to a conserved gluatmate, as is the case for every other enzyme that uses this cofactor. Instead, the aliphatic residues surrounding the cofactor act to lower the dielectric constant of the active site, leading to activation of the cofactor by intramolecular proton rearrangement.
Step 1. The cofactor undergoes an intramolecular proton transfer between the pyrimidine and thiazole ring, forming a carbon-nitrogen ylid.
Step 2. The carbanion of thiamine diphosphate initiates a nucleophilic attack on the carbonyl carbon of glyoxylate in an addition reaction. The conjugated double bond system of the cofactor undergoes rearrangement.
Step 3. The glyoxylate-TDP adduct undergoes decarboxylation with concomitant bond rearrangement on the thiazole ring. The aliphatic region around the cofactor encourages decarboxylation through polar, non-polar interactions, which act to increase the ground state energy of the intermediate towards that of the transition state [PMID:18176558, PMID:15501823, PMID:15709735]
Step 4. The nitrogen of the thiazole ring initiates conjugate nucleophilic attack at the carbonyl of the second glyoxylate molecule, with inferred, concomitant, intramolecular proton rearrangement.
Step 5. The oxyanion initiates elimination, forming the single S enantiomer of 2-Hydroxy-3-oxopropanoate and regenerating the activated form of the thiamine diphosphate cofactor.
Step 6. Protonation at the C2 position regenerates the thiamine diphosphate cofactor, and the enzyme active site.
Chemical components: bimolecular nucleophilic addition, native state of cofactor regenerated, inferred reaction step, overall product formed, native state of enzyme regenerated, cofactor used, overall reactant used, intermediate formation, proton transfer, intramolecular elimination
References: (PMID:18176558); (PMID:19476486); (PMID:15501823); (PMID:15709735); doi:10.1007/s00214-017-2079-x; (PMID:22970650)

The enzyme is tartronate-semialdehyde synthase (EC 4.1.1.47), M-CSA entry 298. Reference protein: gcl (P0AEP7) of Escherichia coli (strain K12).
Glyoxylate carboligase, also called tartronate-semialdehyde synthase, releases carbon dioxide while synthesising a single molecule of tartronate semialdehyde from two molecules of glyoxylate. It is a thiamine pyrophosphate-dependent enzyme, closely related in sequence to the large subunit of acetolactate synthase. In the D-glycerate pathway, part of allantoin degradation in the Enterobacteriaceae, tartronate semialdehyde is converted to D-glycerate and then 3-phosphoglycerate, a product of glycolysis and entry point in the general metabolism.
